Col11a1 (MGI:MGI:88446)
Organism: Mus musculus
Type: Gene Ontology causal activity model

Annotated activities:
- Col11a1 acts causally upstream of or within chondrocyte development (occurs in rib) [mutant phenotype: PMID 4100752]
- Col11a1 acts causally upstream of or within proteoglycan metabolic process [mutant phenotype: PMID 3070812]
- Col11a1 acts causally upstream of or within inner ear morphogenesis [mutant phenotype: PMID 1952599]
- Col11a1 acts causally upstream of or within cartilage development (results in development of trachea cartilage) [mutant phenotype: PMID 4110409]
- Col11a1 acts causally upstream of or within embryonic skeletal system morphogenesis [mutant phenotype: PMID 4100752]
- Col11a1 acts causally upstream of or within cartilage development (results in development of cartilage) [mutant phenotype: MGI:MGI:60257, PMID 4100752]
- Col11a1 acts causally upstream of or within collagen fibril organization (occurs in tibia) [mutant phenotype: PMID 7859283]
- Col11a1 acts causally upstream of or within cartilage development (results in development of rib) [mutant phenotype: MGI:MGI:60257, PMID 4100752]
- Col11a1 acts causally upstream of or within collagen fibril organization (occurs in rib) [mutant phenotype: PMID 17683922]
- Col11a1 acts causally upstream of or within collagen fibril organization (occurs in heart valve) [mutant phenotype: PMID 17029294]
- Col11a1 acts causally upstream of or within collagen fibril organization (occurs in long bone epiphysis) [mutant phenotype: PMID 7859283]
- Col11a1 acts causally upstream of or within cartilage development (results in development of tibia) [mutant phenotype: PMID 7859283]
- Col11a1 acts causally upstream of or within collagen fibril organization (occurs in trachea cartilage) [mutant phenotype: PMID 4110409]
- Col11a1 acts causally upstream of or within heart morphogenesis [genetic interaction: PMID 17029294]
- Col11a1 acts causally upstream of or within cartilage development (results in development of long bone epiphysis) [mutant phenotype: PMID 4100752, PMID 7859283]
- Col11a1 acts causally upstream of or within collagen fibril organization (occurs in tendon) [genetic interaction: PMID 21467034]
- Col11a1 acts causally upstream of or within skeletal system morphogenesis [mutant phenotype: PMID 7859283]
- Col11a1 acts causally upstream of or within ventricular cardiac muscle tissue morphogenesis [mutant phenotype: PMID 17029294]
- Col11a1 acts causally upstream of or within collagen fibril organization (occurs in cartilage) [mutant phenotype: PMID 17683922]
- Col11a1 acts causally upstream of or within cartilage development (results in development of Meckel's cartilage) [mutant phenotype: PMID 886247]
- Col11a1 acts causally upstream of or within collagen fibril organization (occurs in left ventricle cardiac muscle) [mutant phenotype: PMID 17029294]
- Col11a1 acts causally upstream of or within chondrocyte development (occurs in cartilage) [mutant phenotype: PMID 4100752]
- Col11a1 acts causally upstream of or within collagen fibril organization (occurs in right ventricle cardiac muscle) [mutant phenotype: PMID 17029294]
- Col11a1 acts causally upstream of or within cartilage condensation [mutant phenotype: PMID 3070812]
- Col11a1 acts causally upstream of or within collagen fibril organization [mutant phenotype: PMID 3070812]
- Col11a1 acts causally upstream of or within tendon development (results in development of tendon) [mutant phenotype: PMID 21467034]
Other statements:
- Col11a1 (located in extracellular matrix (part of articular cartilage)) [direct assay: PMID 24735995]
- Col11a1 (located in extracellular matrix (part of cartilage)) [direct assay: PMID 24735995]
- Col11a1 (located in extracellular matrix (part of heart valve)) [direct assay: PMID 17029294]
- Col11a1 (located in extracellular matrix (part of hindlimb)) [direct assay: PMID 24735995]
- Col11a1 (located in extracellular matrix (part of left ventricle cardiac muscle)) [direct assay: PMID 17029294]
- Col11a1 (located in extracellular matrix (part of right ventricle cardiac muscle)) [direct assay: PMID 17029294]
- Col11a1 (located in extracellular matrix (part of tibia)) [direct assay: PMID 24735995]
- Col11a1 (part of collagen trimer) [direct assay: PMID 17683922]